ER stress-induced apoptosis in lesional macrophages and ECs
Role of Endoplasmic Reticulum Stress in Atherosclerosis and Its Potential as a Therapeutic Target. Shengjie Yang, et al. Oxid Med Cell Longev. 2020;2020:9270107. PMC7499294, F1

ER stress-induced apoptosis in lesional macrophages and ECs. When the UPR fails to normalize ER function, prolonged ER stress will activate the proapoptotic pathway and eventually induce apoptosis. This mainly involves the following mechanisms in macrophages: (1) CHOP mediates activation of the ERO1/IP3R1/CaMK II calcium signaling pathway and its downstream apoptotic pathway. (2) CHOP regulates the Bcl-2 family, which controls the balance between the proapoptotic and antiapoptotic signals, thus controlling apoptosis. (3) The IRE1/TRAF2 complex interacts with ASK1 to induce JNK activation and then regulates Bcl-2 family members to promote cell apoptosis. (4) Calcium homeostasis imbalance and IRE1/TRAF2 activate the caspase-12 cascade, which eventually induces apoptosis. (5) The coinduction of low-dose ER stressors and atherorelevant second hits, such as the activation of PRRs, led to macrophage apoptosis. In ECs (red arrows), CHOP-mediated imbalance of the Bcl-2 family activated proapoptotic proteins on the mitochondrial membrane to induce the release of cytochrome c, leading to subsequent mitochondrial-dependent apoptosis. This process, together with calcium homeostasis imbalance, leads to decreased mitochondrial function and increased levels of NADPH and ROS in ECs under the pathological conditions of atherosclerosis, thus causing apoptosis and vascular endothelial dysfunction. CaMK II: calcium/calmodulin-dependent protein kinase II; STAT1: signal transducer and activator of transcription 1; PRRs: pattern recognition receptors.

Text mining of the figure suggests these Homo sapiens genes: ATF6, TRAF2, EIF2A, ATF4, CAT, FAS
